KIF1A (Homo sapiens): relations recorded in Comparative Toxicogenomics Database
Gene-to-gene relations here were derived automatically, often by joining two papers through a shared chemical. They need not mean that one gene acts on the other.

KIF1A has its expression controlled by NOG [PMID 27188386].
KIF1A is affected by 2-methylcholine [PMID 21179406]; 7,12-dimethyltetraphene [PMID 21527772]; N-nitrosodiethylamine [PMID 21527772]; actinomycin D [PMID 21527772]; aflatoxin B1 [PMID 27153756, 30157460]; all-trans-retinoic acid [PMID 21934132]; benzo[a]pyrene [PMID 27901495, 30157460]; benzo[e]pyrene [PMID 30157460]; bisphenol A [PMID 25912373, 29097150, 31601247]; butanal [PMID 25014914, 26079696]; dorsomorphin [PMID 27188386]; doxorubicin [PMID 29803840]; entinostat [PMID 26272509, 27188386]; etoposide [PMID 21527772]; fonofos [PMID 22847954]; mercury dibromide [PMID 27188386]; methapyrilene [PMID 30157460]; methyl methanesulfonate [PMID 21527772]; methylmercury chloride [PMID 23179753, 26272509, 27188386, 28001369]; p-chloromercuribenzoic acid [PMID 26272509, 27188386]; parathion [PMID 22847954]; pentanal [PMID 25014914, 26079696]; phenylmercury acetate [PMID 26272509, 27188386]; potassium dichromate [PMID 23718831]; propanal [PMID 25014914, 26079696].
KIF1A is affected by sunitinib [PMID 31533062]; terbufos [PMID 22847954]; thimerosal [PMID 27188386]; triclosan [PMID 30510588]; troglitazone [PMID 19140230]; valproic acid [PMID 17292431, 23179753, 25979313, 26272509, 28001369, 29154799]; vorinostat [PMID 27188386].